Reaction: Reduced glutathione + 1-Iodo-2,4-dinitrobenzene <-> HI + S-(2,4-Dinitrophenyl)glutathione (SABIO-RK)

Homo sapiens: glutathione transferase (EC 2.5.1.18), HPGDS (O60760). Source: Mammalian class Sigma glutathione S-transferases: catalytic properties and tissue-specific expression of human and rat GSH-dependent prostaglandin D2 synthases (PMID 11672424).
  1-Iodo-2,4-dinitrobenzene + Reduced glutathione => S-(2,4-Dinitrophenyl)glutathione + HI; tissue placenta
Rattus norvegicus: glutathione transferase (EC 2.5.1.18), Hpgds (O35543). Source: Mammalian class Sigma glutathione S-transferases: catalytic properties and tissue-specific expression of human and rat GSH-dependent prostaglandin D2 synthases (PMID 11672424).
  1-Iodo-2,4-dinitrobenzene + Reduced glutathione => HI + S-(2,4-Dinitrophenyl)glutathione; tissue spleen; specific enz. activity 0.0002983 ± 3.833e-05 mol s^-1 g^-1